Discovery of Drug Synergies in Gastric Cancer Cells Predicted by Logical Modeling
Discovery of Drug Synergies in Gastric Cancer Cells Predicted by Logical Modeling. Åsmund Flobak, et al. PLoS Comput Biol. 2015 Aug;11(8):e1004426. PMC4567168, F3

The reduced model encompasses all seven drug targets (yellow) and the two phenotypic outputs (red for Antisurvival and green for Prosurvival). In addition the ERK node (blue) had to be preserved to maintain dynamical consistency with the large model. Activating regulations are denoted by green arrows, while red T arrows denote inhibition. The blue arc with both arrow and T head (p38alpha to Antisurvival) indicates a dual regulation, i.e. activating and inhibiting, depending on context. In some contexts p38alpha inhibition will increase Antisurvival, while in others p38alpha inhibition will decrease Antisurvival (see , and Tables). Note that after model reduction two members of the Wnt/β-catenin pathway, β-catenin and GSK3, became non-regulated and fixed at either the on-state (β-catenin) or off-state (GSK3).

Candidate Homo sapiens genes, from OCR of the figure and alias matching: PIK3CB, AKT2, PIK3R6, CTNNB1, MAP2K2, NR2C2, PIK3CA, MAPK1, AKT1, GSK3B, PIK3R3, MAPK3, AKT3, PIK3R4, MAP2K1, PIK3CD, PIK3CG, GSK3A, PIK3R5
